PIGY (Homo sapiens): relations recorded in HumanCyc
Pathway Commons derived these pairs by rule from the database's reactions. Any PMIDs belong to those reactions, and may not test the pair.

PIGY catalyses a step that follows the step catalysed by CDIPT [PMID 8110188, 8900170, 9407135, 9463366, 10944123, 16162815]; MTMR14 [PMID 8900170, 9463366, 10944123, 16162815, 17008356, 19590496 and 2 more]; MTMR3 [PMID 8900170, 9463366, 10944123, 11676921, 16162815, 19590496 and 2 more]; PTEN [PMID 9593664]; SACM1L [PMID 8900170, 9463366, 10944123, 14527956, 16162815]; SLC35A3; SLC35B4; SLC35D2; UAP1 [PMID 8025165, 8900170, 9463366, 9603950, 10944123, 11707391 and 1 more].
PIGY catalyses a step that precedes the step catalysed by NME1 [PMID 9924799]; NME2 [PMID 9924799]; NME2P1; NME3; NME4 [PMID 9098850]; NME5; NME6; NME7; PIGL [PMID 8900170, 9463366, 10089216, 10944123, 14742432, 16162815]; RRM1 [PMID 16376858]; RRM2 [PMID 16376858]; RRM2B.
PIGY controls consumption of UDP-N-acetyl-alpha-D-glucosamine(2-) [PMID 8900170, 9463366, 10944123, 16162815]; a 1-phosphatidyl-1D-myo-inositol.
PIGY controls production of 6-(N-acetyl-alpha-D-glucosaminyl)-1-phosphatidyl-1D-myo-inositol; UDP(3-) [PMID 8900170, 9463366, 10944123, 16162815].
PIGY is in a complex with PIGA [PMID 10944123, 14681455, 16162815, 32156170]; PIGC [PMID 10944123, 14681455, 16162815, 32156170]; PIGH [PMID 10944123, 14681455, 16162815, 32156170]; PIGP [PMID 10944123, 14681455, 16162815, 32156170]; PIGQ [PMID 10944123, 14681455, 16162815, 32156170].